Reaction: N,N'-diacetylchitobiose (MNXM1106005) + H2O (WATER) = acetate (MNXM26) + N-acetyl-beta-D-glucosaminyl-(1->4)-D-glucosamine (MNXM5230)
Mass and charge balanced.

The same reaction in each source database:
- KEGG: Chitobiose + H2O <=> N-Acetyl-beta-D-glucosaminyl-(1->4)-D-glucosamine + Acetate
- MetaCyc: N,N'-diacetylchitobiose + H2O => N-acetyl-beta-D-glucosaminyl-(1->4)-D-glucosamine + acetate
- Rhea: N,N'-diacetylchitobiose + H2O = N-acetyl-beta-D-glucosaminyl-(1->4)-D-glucosamine + acetate
- ModelSEED: H2O + Chitobiose = Acetate + 2-(acetylamino)-4-O-(2-amino-2-deoxy-beta-D-glucopyranosyl)-2-deoxy-beta-D-glucopyranose

Names: N,N'-diacetylchitobiose acetylhydrolase; chitooligosaccharide deacetylase; COD; 2-(acetylamino)-4-O-[2-(acetylamino)-2-deoxy-beta-D-glucopyranosyl]-2-deoxy-D-glucopyranose acetylhydrolase; RXN-11313.c; chitin disaccharide deacetylase; chitin oligosaccharide amidohydolase; chitin oligosaccharide deacetylase; chitobiose amidohydolase; RXN-11313.e
EC numbers: 3.5.1.105 (chitin disaccharide deacetylase)
Source identifiers: KEGG R11889, MetaCyc RXN-11313, Rhea 27469, ModelSEED rxn19294, ModelSEED rxn19296
MetaNetX MNXR116848
